Pattern-Recognition Receptor Signaling by HBX During Hepatitis B Virus Infection
Regulation of Pattern-Recognition Receptor Signaling by HBX During Hepatitis B Virus Infection. Hongjuan You, et al. Front Immunol. 2022;13:829923. PMC8891514, F1

Regulation of the hepatitis B virus X protein (HBX) on the toll-like receptor (TLR), retinoic acid inducible gene I (RIG-I)-like receptor (RLR), and NOD-like receptor (NLR) signaling-associated molecules. During the modulation of TLR signaling mediated by HBX, the viral protein can promote the expression of TLR4 and myeloid differentiation primary response 88 (MyD88), and enhance the levels of the major vault protein (MVP) and DExH-box RNA helicase 9 (DHX9), which may further interact with MyD88 to regulate the innate immune response. HBX can activate the tumor necrosis factor (TNF) receptor-associated factor (TRAF)-2/transforming growth factor-activated kinase-1 (TAK1) signaling pathway. HBX is also able to interact with TAB1, and the interaction may affect the function of TAK1. The viral protein is capable of interacting with the evolutionarily conserved signaling intermediate in Toll pathway (ECSIT), which is a partner of TRAF6. The viral protein also contributes to the interaction of vacuolar protein sorting 34 (VPS34) with Beclin 1 (BECN1) and TRAF6. HBX interacts with toll-interleukin-1 receptor (TIR)-domain-containing adaptor-inducing IFN-β (TRIF), a downstream molecule of TLR3. HBX can bind to RIG-I, melanoma differentiation-associated 5 (MDA5), and mitochondrial antiviral signaling (MAVS) to inhibit RLR signaling. Adenosine deaminase acting on RNA 1 (ADAR1) and speckled at 110 kDa (Sp110) may participate in the inhibition of RIG-I and MDA5 mediated by HBX. Parkin is involved in the degradation of MAVS induced by HBX. Besides these, HBX also interacts with TRAF3 and TBK1 to inhibit their activities. HBX can bind to IRF3 and inhibit the ubiquitination of IRF3 and IRF7 at the lysine 63 sites to suppress their activation. During the modulation of NLR signaling, HBX can activate the NLR family pyrin domain-containing 3 (NLRP-3) inflammasome. RIP1 may be involved in the activation of NLRP3 inflammasome mediated by HBX. Moreover, HBX can interact with the NLR with CARD domain-containing 4 (NLRC4) and through this interaction, HBX may influence the NLRC4 inflammasome. The viral protein can also inhibit the expression of absent-in-melanoma-2 (AIM2) and may further affect the AIM2 inflammasome.

Automatic matches of the figure's words to Homo sapiens gene names (unchecked): BECN1, TRAF6, ECSIT, MVP, DHX9, MYD88, TLR4, TRAF2, TAB1, TBK1, IRF3, TLR3, IRF7, TRAF3, NLRP3, NLRC4, AIM2, SP110, MAVS, IL18
Automatic matches of the figure's words to Mus musculus gene names (unchecked): Becn1, Traf6, Ecsit, Mvp, Dhx9, Myd88, Tlr4, Traf2, Tab1, Tbk1, Irf3, Tlr3, Irf7, Traf3, Nlrp3, Nlrc4, Aim2, Sp110, Mavs, Il18
